# Interferon gamma-1a (genetical recombination) (JAN)
KEGG drug D03357
Also called: Interferon gamma-1a; Biogamma (TN)

Properties
Formula: C761H1206N214O225S6
Exact mass: 17134.7830
Mol weight: 17145.42

Efficacy
Antineoplastic, Immunomodulator, Biological response modifier

Targets
IFNGR1 (CD119)
IFNGR2

Pathways of the targets
Cytokine-cytokine receptor interaction (hsa04060)
JAK-STAT signaling pathway (hsa04630)
Natural killer cell mediated cytotoxicity (hsa04650)
Pathways in cancer (hsa05200)

Interactions
Drug interaction

Class
Immunological agent
DG01752  Interferone

Classification
Anatomical Therapeutic Chemical (ATC) classification > L ANTINEOPLASTIC AND IMMUNOMODULATING AGENTS > L03 IMMUNOSTIMULANTS > L03A IMMUNOSTIMULANTS > L03AB Interferons > L03AB03 Interferon gamma
Therapeutic category of drugs in Japan > 6  Agents against pathologic organisms and parasites > 63  Biological preparations > 639  Miscellaneous > 6399  Others
Drug groups > Immunological agent > DG01752  Interferone > DG00737  Interferon gamma
Drug classes > Immunological agent > DG01752  Interferone
Target-based classification of drugs > Cytokines and receptors > Cytokine receptors > Interferon receptors > IFNGR1 (CD119)
Target-based classification of drugs > Cytokines and receptors > Cytokine receptors > Interferon receptors > IFNGR2

Comment
Therapeutic category: 6399
ATC code: L03AB03
Chemical structure group: DG00737
Product (DG00737): D00747<US> D03357<JP>

Cross-references
CAS: 98059-18-8
PubChem: 17397506
